YBX1 (Y-box binding protein 1)
Homo sapiens, CollecTRI

Content: signed transcription factor to target gene interactions collected from curated and text-mined resources

Activated targets (20):
- ABCB1 (ATP binding cassette subfamily B member 1): ExTRI, NTNU curated, SIGNOR, TRRUST; PMID 10411657, 10597187, 10644769, 15569157, 16361573, 17072343, 18234965, 20099200, 20856196, 20929136, 21300134, 7908518 and 2 more
- ACTB (actin beta): GEREDB; PMID 17082189
- AGT (angiotensinogen): DoRothEA-A, HTRI, TRRUST; PMID 11829142
- BMP7 (bone morphogenetic protein 7): ExTRI, NTNU curated; PMID 21308742
- CCNA2 (cyclin A2): ExTRI, NTNU curated; PMID 12695516
- CDC6 (cell division cycle 6): ExTRI, NTNU curated; PMID 20079629
- CDH1 (cadherin 1): ExTRI, SIGNOR, TRRUST; PMID 17072343, 21138866, 21876555, 24209753
- CDKN1A (cyclin dependent kinase inhibitor 1A): ExTRI, NTNU curated; PMID 11175333
- CDKN3 (cyclin dependent kinase inhibitor 3): TRRUST; PMID 20596676
- CXCR4 (C-X-C motif chemokine receptor 4): SIGNOR, TRRUST; PMID 17072343
- E2F1 (E2F transcription factor 1): ExTRI, NTNU curated, TRRUST; PMID 22205655
- EGFR (epidermal growth factor receptor): DoRothEA-A, ExTRI, HTRI, TRRUST; PMID 16651443, 17595327, 17875215, 19036157, 19648825, 24211838
- ERBB2 (erb-b2 receptor tyrosine kinase 2): ExTRI, TRRUST; PMID 16651443, 19648825, 20838384
- ERBB3 (erb-b2 receptor tyrosine kinase 3): TRRUST; PMID 19648825
- KLF4 (KLF transcription factor 4): ExTRI, NTNU curated; PMID 22337869
- MET (MET proto-oncogene, receptor tyrosine kinase): ExTRI, TRRUST; PMID 19151767, 19648825
- MYCN (MYCN proto-oncogene, bHLH transcription factor): TRRUST; PMID 17072343
- NDRG1 (N-myc downstream regulated 1): SIGNOR; PMID 17072343
- PIK3CA (phosphatidylinositol-4,5-bisphosphate 3-kinase catalytic subunit alpha): ExTRI, GEREDB; PMID 19430491
- RAD9A (RAD9 checkpoint clamp component A): TRRUST; PMID 20596676

Repressed targets (21):
- COL1A1 (collagen type I alpha 1 chain): GEREDB; PMID 11395503
- CPS1 (carbamoyl-phosphate synthase 1): ExTRI, NTNU curated; PMID 19272383
- SKP2 (S-phase kinase associated protein 2): TRRUST; PMID 20596676
- SUMO1 (small ubiquitin like modifier 1): TRRUST; PMID 20596676
- CCNC (cyclin C): TRRUST; PMID 20596676
- FAS (Fas cell surface death receptor): ExTRI, NTNU curated, TRRUST; PMID 10903433
- CSF2 (colony stimulating factor 2): GEREDB; PMID 11116154
- SLC6A4 (solute carrier family 6 member 4): TFactS, TRRUST; PMID 15229244, 17360901, 23765727
- ANAPC4 (anaphase promoting complex subunit 4): TRRUST; PMID 20596676
- MNAT1 (MNAT1 component of CDK activating kinase): TRRUST; PMID 20596676
- CDC20 (cell division cycle 20): TRRUST; PMID 20596676
- F3 (coagulation factor III, tissue factor): ExTRI, NTNU curated; PMID 11390977
- MMP13 (matrix metallopeptidase 13): DoRothEA-A, ExTRI, HTRI, SIGNOR, TRRUST; PMID 10330183, 11274169, 11641401, 17822788
- RBBP8 (RB binding protein 8, endonuclease): TRRUST; PMID 20596676
- TYMS (thymidylate synthetase): SIGNOR, TRRUST; PMID 17072343
- CKS2 (CDC28 protein kinase regulatory subunit 2): TRRUST; PMID 20596676
- KPNA2 (karyopherin subunit alpha 2): TRRUST; PMID 20596676
- CCNB1 (cyclin B1): ExTRI, TRRUST; PMID 12695516, 20596676
- CDKN2A (cyclin dependent kinase inhibitor 2A): ExTRI, NTNU curated; PMID 24165022
- TP53 (tumor protein p53): ExTRI, NTNU curated; PMID 12835324, 16963428
- COL1A2 (collagen type I alpha 2 chain): ExTRI, NTNU curated; PMID 12446674, 12917425, 16278212

Targets with no sign in the literature, counted as activated by default (51):
- TAT (tyrosine aminotransferase): ExTRI; PMID 10573156
- HLA-E (major histocompatibility complex, class I, E): ExTRI; PMID 8163940
- NOTCH4 (notch receptor 4): ExTRI; PMID 23593654
- TNF (tumor necrosis factor): ExTRI; PMID 19261809
- IBSP (integrin binding sialoprotein): ExTRI, GEREDB; PMID 11283267
- RPS6KA1 (ribosomal protein S6 kinase A1): ExTRI; PMID 19036157
- ACHE (acetylcholinesterase (Yt blood group)): ExTRI; PMID 2601713
- PABPC1 (poly(A) binding protein cytoplasmic 1): ExTRI; PMID 21788731
- CFC1 (cryptic, EGF-CFC family member 1): ExTRI; PMID 11751932
- PC (pyruvate carboxylase): ExTRI; PMID 21652770
- ACTA2 (actin alpha 2, smooth muscle): ExTRI, NTNU curated; PMID 19261809, 24446247, 24832798
- SLC2A3 (solute carrier family 2 member 3): ExTRI; PMID 15054091
- MYOD1 (myogenic differentiation 1): ExTRI; PMID 20004191
- TAF7 (TATA-box binding protein associated factor 7): ExTRI; PMID 11788582
- TP63 (tumor protein p63): ExTRI; PMID 22787154
- CCL5 (C-C motif chemokine ligand 5): ExTRI, NTNU curated; PMID 17893273, 18800033
- ERCC3 (ERCC excision repair 3, TFIIH core complex helicase subunit): ExTRI; PMID 10328528
- LRP1 (LDL receptor related protein 1): ExTRI; PMID 21344396
- ABCC1 (ATP binding cassette subfamily C member 1 (ABCC1 blood group)): ExTRI; PMID 16849566
- PDGFB (platelet derived growth factor subunit B): ExTRI; PMID 11390977
- TOP2A (DNA topoisomerase II alpha): TRRUST; PMID 10597187
- BMI1 (BMI1 proto-oncogene, polycomb ring finger): ExTRI; PMID 21876555
- UTS2R (urotensin 2 receptor): ExTRI; PMID 12192037
- MCAT (malonyl-CoA-acyl carrier protein transacylase): ExTRI; PMID 11751932
- MMP12 (matrix metallopeptidase 12): ExTRI; PMID 15702969
- RPS6KB1 (ribosomal protein S6 kinase B1): ExTRI; PMID 19036157
- HNRNPL (heterogeneous nuclear ribonucleoprotein L): ExTRI; PMID 10809782
- GHR (growth hormone receptor): ExTRI; PMID 9733777
- MMP2 (matrix metallopeptidase 2): ExTRI, TRRUST; PMID 10589685, 12010125, 16079501, 9278454
- ERCC2 (ERCC excision repair 2, TFIIH core complex helicase subunit): ExTRI; PMID 10328528
- JAK1 (Janus kinase 1): ExTRI; PMID 16278212
- XRCC1 (X-ray repair cross complementing 1): ExTRI; PMID 10328528
- SPON1 (spondin 1): ExTRI; PMID 22592270
- SLC26A3 (solute carrier family 26 member 3): ExTRI; PMID 7876087
- AR (androgen receptor): ExTRI, TRRUST; PMID 21652770
- HLA-DQB1 (major histocompatibility complex, class II, DQ beta 1): ExTRI; PMID 9426609
- ACOT11 (acyl-CoA thioesterase 11): ExTRI; PMID 9426609
- ABCC2 (ATP binding cassette subfamily C member 2): ExTRI; PMID 12963034, 22361279
- MVP (major vault protein): ExTRI; PMID 15750632
- RPS6KA3 (ribosomal protein S6 kinase A3): ExTRI; PMID 19036157
- MIA (MIA SH3 domain containing): TRRUST; PMID 23672612
- CLU (clusterin): ExTRI, NTNU curated; PMID 21987172
- YBX3 (Y-box binding protein 3): ExTRI; PMID 16243807
- KCNA1 (potassium voltage-gated channel subfamily A member 1): ExTRI; PMID 9442396
- YBX1 (Y-box binding protein 1): ExTRI; PMID 12917425, 18172301, 19261809, 21369783
- FASLG (Fas ligand): ExTRI; PMID 15550680
- F2 (coagulation factor II, thrombin): ExTRI; PMID 10953033
- EEF1A2 (eukaryotic translation elongation factor 1 alpha 2): ExTRI; PMID 9426609
- IFNG (interferon gamma): ExTRI; PMID 12446674, 8163940
- AKT2 (AKT serine/threonine kinase 2): ExTRI; PMID 21876555
- PTPN1 (protein tyrosine phosphatase non-receptor type 1): ExTRI; PMID 12554649
